MNXR199641: reaction in the MetaNetX namespace

Reaction: CTP (MNXM1103718) + H(+) (MNXM1) + (R)-4'-phosphopantothenate (MNXM735771) = diphosphate (MNXM11) + (R)-4'-phosphopantothenoyl-cytidylate (MNXM1559643)
Mass and charge balanced.
Compounds:
- CTP (MNXM1103718; chebi:37563), C9H12N3O14P3, charge -4, SMILES NC1=NC(=O)N([C@@H]2O[C@H](COP(=O)([O-])OP(=O)([O-])OP(=O)([O-])[O-])[C@@H](O)[C@H]2O)C=C1
- H(+) (MNXM1; mnx:PROTON), H, charge 1, SMILES [H+]
- (R)-4'-phosphopantothenate (MNXM735771; chebi:10986), C9H15NO8P, charge -3, SMILES CC(C)(COP(=O)([O-])[O-])[C@@H](O)C(=O)NCCC(=O)[O-]
- diphosphate (MNXM11; chebi:33019), HO7P2, charge -3, SMILES [H]OP(=O)([O-])OP(=O)([O-])[O-]
- (R)-4'-phosphopantothenoyl-cytidylate (MNXM1559643; metacycM:CPD-25382), C18H27N4O15P2, charge -3, SMILES CC(C)(COP(=O)([O-])[O-])[C@@H](O)C(=O)NCCC(=O)OP(=O)([O-])OC[C@H]1O[C@@H](N2C=CC(N)=NC2=O)[C@H](O)[C@@H]1O

The same reaction in each source database:
- MetaCyc RXN-22914: (R)-4'-phosphopantothenate + CTP + H+ => (R)-4'-phosphopantothenoyl-cytidylate + diphosphate
